Relations of Homo sapiens DCAF7 in Comparative Toxicogenomics Database, through Pathway Commons
This database curates links between chemicals and genes. Its gene-to-gene pairs are inferred by rule, often only because both genes are linked to the same chemical, so the cited papers may not show a direct effect.

DCAF7 has its expression controlled by FGF2 [PMID 37664457]; NOG [PMID 27188386]; TP53 [PMID 19946333].
DCAF7 has its state changed by OGA.
DCAF7 is affected by 2-methylcholine [PMID 21179406]; Arsenic [PMID 18414638, 25304211]; Delta(9)-tetrahydrocannabinol [PMID 29691375]; Salinomycin [PMID 19682730]; belinostat [PMID 27188386]; benzo[a]pyrene [PMID 27901495]; benzo[a]pyrene diol epoxide I [PMID 20018196]; bisphenol A [PMID 31601247]; copper(II) sulfate [PMID 19549813]; cyclosporin A [PMID 25562108]; dorsomorphin [PMID 27188386]; enzyme inhibitor [PMID 23301498]; fulvestrant [PMID 31601247]; hydrogen peroxide [PMID 21179406]; ivermectin [PMID 32959892]; lead(0) [PMID 31636367]; methylmercury chloride [PMID 23179753]; nickel atom [PMID 23195993, 25583101]; ozone [PMID 35430440]; tert-butyl hydroperoxide [PMID 15336504]; tetrahydropalmatine [PMID 20109541]; thimerosal [PMID 27188386]; torcetrapib [PMID 23228038]; trichostatin A [PMID 27188386]; valproic acid [PMID 17963808, 23179753, 25979313].
DCAF7 is affected by vorinostat [PMID 27188386].